A drug

Properties:
  Formula: C21H22FN7O
  Exact mass: 407.1870
  Mol weight: 407.44

Efficacy:
  Antidepressant, Hypnotic, Orexin receptor antagonist

Targets:
  HCRTR2

Pathways of the targets:
  Neuroactive ligand-receptor interaction (hsa04080)

Class:
  Neuropsychiatric agent
  DG03225  Orexin receptor antagonist

This drug is Seltorexant (USAN/INN).
KEGG drug D11269

Classification:
  Drug groups > Neuropsychiatric agent > DG03225  Orexin receptor antagonist
  Target-based classification of drugs > G Protein-coupled receptors > Rhodopsin family > Orexin > HCRTR2

Comment:
  Treatment of insomnia and major depressive disorder

Cross-references:
  CAS: 1293281-49-8
  PubChem: 384585247
